Pathway figure: STAT3 regulation of and by microRNAs in development and disease
Paper: STAT3 regulation of and by microRNAs in development and disease. Arash Haghikia, et al. JAKSTAT. 2012 Jul 1;1(3):143-150. PMC3670237, F2
Automatic matches of the figure's words to Homo sapiens gene names (unchecked): JAK1, JAK2, STAT3, SRC, JUND
Automatic matches of the figure's words to Mus musculus gene names (unchecked): Lifr, Jak1, Jak2, Stat3, Src, Jund, It

Caption: Figure 2. Scheme illustrating STAT3 mediated processing of individual miRNAs and contrariwise, the modulation of the STAT3 pathway by miRNAs at different levels. STAT3 mediates positive and negative regulation of various miRNAs at the transcriptional level. On the other hand, this signaling pathway is controlled by numerous miRNAs at the receptor level, by modulating its activators and suppressors and by direct regulation of STAT3 mRNA.
